Relations of Homo sapiens MIR1283-2 in Comparative Toxicogenomics Database, through Pathway Commons

MIR1283-2 is affected by benzo[a]pyrene [PMID 27901495]; bisphenol A [PMID 31601247].